Mechanisms by which lactylation mediates colorectal cancer (CRC) cell migration and distant metastasis
Lactylation in colorectal cancer: Unveiling novel mechanisms in metabolism, progression and therapeutic targeting. Ming Liu, et al. Clin Transl Med. 2026 Feb;16(2). PMC12917924, F3

Mechanisms by which lactylation mediates colorectal cancer (CRC) cell migration and distant metastasis. Note: The upper section illustrates environmental factors such as hypoxia and gut microbiota that drive lactate accumulation in the tumour microenvironment (TME). On the left, lactate induces RIG‐I K852 lactylation, suppressing NF‐κB signalling and promoting M2 polarisation of tumour‐associated macrophages, thereby enhancing epithelial‒mesenchymal transition (EMT) and facilitating metastasis. In the middle, GPR37 activates the Hippo pathway and upregulates H3K18la, which transcriptionally elevates chemokine (C‒X‒C motif) ligand 1/5 (CXCL1/5), recruiting Neut and contributing to liver metastasis. On the right, lactylation of the LINC00152 promoter reduces its binding affinity with YY1 and enhances transcription, while p53 mutations (loss‐ or gain‐of‐function) further promote cellular migration and invasion. The bottom layer summarises the phenotypic outcomes: enhanced EMT, liver metastasis and increased cellular invasiveness. Kla denotes lysine lactylation

Possible Homo sapiens genes, matched automatically to the figure's text: GPR37, CXCL1, CXCL5, YY1
Possible Mus musculus genes, matched automatically to the figure's text: Gpr37, Cxcl1, Cxcl5, Yy1
